uridine(16) in tRNA (cpd42480) in ModelSEED biochemistry

Formed in:
- NADP + 5,6-dihydrouridine(16) in tRNA <=> NADPH + H+ + uridine(16) in tRNA (rxn53487)
- NAD + 5,6-dihydrouridine(16) in tRNA <=> NADH + H+ + uridine(16) in tRNA (rxn53488)